# Transcriptional regulatory protein BaeR (baeR, b2079, UniProt P69228)

Organism: Escherichia coli K-12 MG1655
General function: transcription, DNA-templated
Specific function: Member of the two-component regulatory system BaeS/BaeR. Activates the mdtABCD and probably the casABCDE-ygbT-ygbF operons.

## Gene Ontology
Function: bacterial-type RNA polymerase core promoter proximal region sequence-specific DNA binding; cytoplasm; identical protein binding; phosphorelay signal transduction system; positive regulation of DNA-templated transcription, initiation; regulation of response to drug; transcription, DNA-templated